Organism: Pseudomonas aeruginosa PAO1
Source: PAMDB

## Proteins
Betaine aldehyde dehydrogenase (betB, PA5373); polyamine transport protein (spuD, PA0300); Spermidine/putrescine import ATP-binding protein PotA (potA, PA3607)

## Metabolites
Adenosine diphosphate; Oxygen; Putrescine; Phosphate; Water; NADP; NADPH; Hydrogen peroxide; Ammonium; Hydrogen Ion; Adenosine triphosphate; Gamma-Aminobutyric acid; Gamma-glutamyl-L-putrescine; L-Glutamic acid

Pathway: Putrescine Degradation II